SF1 (splicing factor 1)
Signalling relations curated in SPIKE. Organism: Homo sapiens.

- Upstream: MYC inhibits (-) SF1 by transcription regulation. MYC putative target genes [Zeller 2006, PMID 17093053]
- Interacts with: RBPMS (IP) [PMID 16189514, 16713569]; EWSR1 (IP) [PMID 16713569]; U2AF2 (IP) [PMID 16189514, 16713569]; TRIM23 (IP) [PMID 16189514]; PLSCR1 (IP) [PMID 16189514, 16713569]; WBP4 [PMID 16055720]; SF3A2 [PMID 17332742]; CD2BP2 [PMID 15105431]; FUS (IP) [PMID 16713569]; GAS7 [PMID 16055720]; NAA10 (Y2H) [PMID 16189514]; WWP2 (IP) [PMID 16189514, 16713569]; DDX17 (IP) [PMID 16189514]; PRPF40A (IP) [PMID 16713569]; AR [PMID 11518799]